MNXR160147: Octanoyl-CoA dehydrogenase

Reaction: Trans Oct 2 enoyl CoA + FADH2 = octanoyl-CoA + FAD
Not balanced or not checked.

The same reaction in each source database:
- BiGG OCCOADm (Octanoyl-CoA dehydrogenase): Flavin adenine dinucleotide reduced + Trans Oct 2 enoyl CoA C29H44N7O17P3S = Flavin adenine dinucleotide oxidized + Octanoyl-CoA (n-C8:0CoA)
